# septin 5
KEGG ortholog K04557
Symbol: SEPT5, PNUTL1, CDCREL1

## Pathways
- Parkinson disease (map05012)
- Pathways of neurodegeneration - multiple diseases (map05022)

## Functional classification
- KEGG Orthology (KO) > Brite Hierarchies > Protein families: genetic information processing > Membrane trafficking
- KEGG Orthology (KO) > Brite Hierarchies > Protein families: signaling and cellular processes > Cytoskeleton proteins
- Membrane trafficking > Exocytosis > Calcium ion-dependent exocytosis > Septins
- Cytoskeleton proteins > Eukaryotic cytoskeleton proteins > Septins > Septins > Group 2

## Genes in model organisms
- Homo sapiens (human): SEPTIN5
- Mus musculus (house mouse): Septin5
- Rattus norvegicus (rat): Septin5
- Danio rerio (zebrafish): septin5a, septin5b

## References
- Dent J et al. A prototypic platelet septin and its participation in secretion. Proc Natl Acad Sci U S A 99:3064-9 (2002) doi:10.1073/pnas.052715199
- Zieger B et al. Alternative expression of platelet glycoprotein Ib(beta) mRNA from an adjacent 5' gene with an imperfect polyadenylation signal sequence. J Clin Invest 99:520-5 (1997) PMID:9022087
